# PRR20A
Organism: Homo sapiens
Identifier: P86496
Protein name: Proline-rich protein 20A

Regulation collected from pathway and interaction resources:
- E2F4 (Transcription factor E2F4) regulates transcription of PRR20A [HTRIdb; PMID 17531812]
- FOXP3 (Forkhead box protein P3) regulates transcription of PRR20A [HTRIdb; PMID 20554955]
- Binding partners, no direction known: BANP [HINT, HuRI; PMID 26871637]; FOXP3 [HINT, HuRI; PMID 25910212]

Intercellular roles and location: intracellular